EC 2.4.2.3: uridine phosphorylase

Reaction catalysed:
- uridine + phosphate = alpha-D-ribose 1-phosphate + uracil
Other names: pyrimidine phosphorylase; UPase; UrdPase
Comments:
- The enzyme participates the the pathways of pyrimidine ribonucleosides degradation and salvage.
- The mammalian enzyme also accepts 2'-deoxyuridine.
- Formerly EC 2.4.2.23.
Class: Transferases (EC 2.-.-.-) > Glycosyltransferases (EC 2.4.-.-) > Pentosyltransferases (EC 2.4.2.-)
Rhea reactions: uridine + phosphate = alpha-D-ribose 1-phosphate + uracil (RHEA:24388)
Pathways recorded on its proteins:
- Pyrimidine metabolism; UMP biosynthesis via salvage pathway; uracil from uridine (phosphorylase route) (14)

Swiss-Prot proteins (14 in 12 organisms):
- Escherichia coli (strain K12): udp (P12758)
- Haemophilus influenzae (strain ATCC 51907 / DSM 11121 / KW20 / Rd): udp (P43770)
- Homo sapiens (Human): UPP1 (Q16831), UPP2 (O95045)
- Klebsiella aerogenes (Enterobacter aerogenes): udp (O08444)
- Klebsiella pneumoniae: udp (P52671)
- Lacticaseibacillus rhamnosus (Lactobacillus rhamnosus): udp (P19662)
- Mus musculus (Mouse): Upp1 (P52624), Upp2 (Q8CGR7)
- Salmonella typhi: udp (P0A1F7)
- Salmonella typhimurium (strain LT2 / SGSC1412 / ATCC 700720): udp (P0A1F6)
- Schistosoma mansoni (Blood fluke): UPPA (G4VGI0)
- Thermococcus kodakarensis (strain ATCC BAA-918 / JCM 12380 / KOD1) (Pyrococcus kodakaraensis (strain KOD1)): udp (Q5JJC1)
- Treponema pallidum (strain DSM 117211 / Nichols): udp (O83990)
